MNXR186890: reaction in the MetaNetX namespace

Reaction: H(+) (MNXM1) + (2R)-3-{[1-(5,6-dihydropyridin-2-yl)-2-hydroxy-2-{3-[(1E)-prop-1-en-1-yl]oxiran-2-yl}ethyl]sulfanyl}-2-acetamidopropanoate (MNXM818436) = N-[(3R)-6-(5,6-dihydropyridin-2-yl)-7-hydroxy-8-[(2E)-1-hydroxybut-2-en-1-yl]-2-oxo-1,5-oxathiocan-3-yl]acetamide (MNXM818435)
Mass and charge balanced.
Compounds:
- H(+) (MNXM1; mnx:PROTON), H, charge 1, SMILES [H+]
- (2R)-3-{[1-(5,6-dihydropyridin-2-yl)-2-hydroxy-2-{3-[(1E)-prop-1-en-1-yl]oxiran-2-yl}ethyl]sulfanyl}-2-acetamidopropanoate (MNXM818436; metacycM:CPD-19925), C17H23N2O5S, charge -1, SMILES C/C=C/C1OC1C(O)C(SC[C@H](NC(C)=O)C(=O)[O-])C1=NCCC=C1
- N-[(3R)-6-(5,6-dihydropyridin-2-yl)-7-hydroxy-8-[(2E)-1-hydroxybut-2-en-1-yl]-2-oxo-1,5-oxathiocan-3-yl]acetamide (MNXM818435; metacycM:CPD-19923), C17H24N2O5S, charge 0, SMILES C/C=C/C(O)C1OC(=O)[C@@H](NC(C)=O)CSC(C2=NCCC=C2)C1O

The same reaction in each source database:
- MetaCyc RXN-18631: (2R)-3-{[1-(5,6-dihydropyridin-2-yl)-2-hydroxy-2-{3-[(1E)-prop-1-en-1-yl]oxiran-2-yl}ethyl]sulfanyl}-2-acetamidopropanoate + H+ => N-[(3R)-6-(5,6-dihydropyridin-2-yl)-7-hydroxy-8-[(2E)-1-hydroxybut-2-en-1-yl]-2-oxo-1,5-oxathiocan-3-yl]acetamide
- ModelSEED rxn46466: H+ + (2R)-3-{[1-(5,6-dihydropyridin-2-yl)-2-hydroxy-2-{3-[(1E)-prop-1-en-1-yl]oxiran-2-yl}ethyl]sulfanyl}-2-acetamidopropanoate = N-[(3R)-6-(5,6-dihydropyridin-2-yl)-7-hydroxy-8-[(2E)-1-hydroxybut-2-en-1-yl]-2-oxo-1,5-oxathiocan-3-yl]acetamide
